Epigenetic Regulation of SOX9 by the NFKB Signaling Pathway in Pancreatic Cancer Stem Cells
Epigenetic Regulation of SOX9 by the NF-κB Signaling Pathway in Pancreatic Cancer Stem Cells. Lei Sun, et al. Stem Cells. ;31(8):1454-1466. PMC3775871, Figure 1

Genes highlighted in gray demonstrate demethylation in invasive cells.

Automatic matches of the figure's words to Homo sapiens gene names (unchecked): EGF, NGF, TGFA, LTA, CD40, TIRAP, UBE2N, PLCG2, TAB2, TAB3, TAB1, RELA, GK2, RELB, CP
